PDGF signaling pathway ( PDGF signaling pathway )

Organism: Homo sapiens
Source: INOH (Pathway Commons 12) MI0030223; GO: platelet-derived growth factor receptor signaling pathway (GO:0048008)

Contains the pathways:
- JNK cascade ( PDGF signaling pathway )
- ERK cascade ( PDGF signaling pathway )

Steps in order:

(1) Binding
PDGF [extracellular] + PDGF Receptor [integral component of plasma membrane] → PDGF:PDGF Receptor [plasma membrane]
Where:
  PDGF: any of PDGFB, PDGFA
  PDGF Receptor: any of PDGFRA, PDGFRB
  PDGF:PDGF Receptor = complex of PDGF Receptor, PDGF
Followed by: step 2

(2) Binding
PDGF:PDGF Receptor + PDGF:PDGF Receptor → PDGF:PDGF Receptor dimer
Location: plasma membrane
Where:
  PDGF:PDGF Receptor dimer = complex of PDGF:PDGF Receptor, PDGF:PDGF Receptor
Followed by: step 3

(3) Autophosphorylation
PDGF Receptor → PDGF Receptor_p {phosphorylated}
Location: integral component of plasma membrane
Where:
  PDGF Receptor_p: any of PDGFRA, PDGFRB
Followed by: step 4, step 7

(4) Binding
PDGF:PDGF Receptor_p [plasma membrane] + Shc [plasma membrane (extrinsic to internal side of plasma membrane)] → (PDGF:PDGF Receptor_p):Shc [plasma membrane]
Where:
  PDGF:PDGF Receptor_p = complex of PDGF, PDGF Receptor_p {phosphorylated}
  Shc: any of SHC3, SHC1, SHC2
  (PDGF:PDGF Receptor_p):Shc = complex of Shc, PDGF:PDGF Receptor_p
Followed by: step 5

(5) Phosphorylation reaction
Shc → Shc_p {phosphorylated}
Location: plasma membrane (extrinsic to internal side of plasma membrane)
Enzyme or catalyst: PDGF Receptor_p {phosphorylated} [integral component of plasma membrane]
Where:
  Shc_p: any of SHC3, SHC1, SHC2
Followed by: step 8

(6) Binding
Grb2 + Sos → Grb2:Sos {form 1}
Location: cytosol
Where:
  Grb2: family of Homo sapiens GRB2; Caenorhabditis elegans sem-5; Drosophila melanogaster drk; Mus musculus Grb2; Xenopus laevis grb2.L
  Sos: family of Homo sapiens SOS1, SOS2; Caenorhabditis elegans sos-1; Drosophila melanogaster Sos
  Grb2:Sos {form 1} = complex of Grb2, Sos
References, PMID: 15110798
Followed by: step 7

(7) Binding
PDGF:PDGF Receptor_p [plasma membrane] + Grb2:Sos {form 1} [cytosol] → (PDGF:PDGF Receptor_p):(Grb2:Sos) [plasma membrane]
Where:
  (PDGF:PDGF Receptor_p):(Grb2:Sos) = complex of Grb2:Sos {form 1}, PDGF:PDGF Receptor_p
Followed by: step 8, step 9

(8) Binding
Grb2:Sos {form 1} + Shc_p {phosphorylated} → Shc_p:(Grb2:Sos)
Location: plasma membrane (extrinsic to internal side of plasma membrane)
Where:
  Shc_p:(Grb2:Sos) = complex of Grb2:Sos {form 1}, Shc_p {phosphorylated}
Followed by: step 9

(9) Binding
Ras + Sos → Sos:Ras
Location: plasma membrane (extrinsic to internal side of plasma membrane)
Where:
  Ras: family of Homo sapiens KRAS, HRAS, NRAS; Caenorhabditis elegans let-60; Drosophila melanogaster Ras85D
  Sos:Ras = complex of Ras, Sos
Followed by: step 10

(10) Gdp-gtp exchange
Ras:GDP {form 1} → Ras:GTP {form 1}
Location: plasma membrane (extrinsic to internal side of plasma membrane)
Regulated by: Sos
Where:
  Ras:GDP {form 1} = complex of Ras, GDP
  Ras:GTP {form 1} = complex of Ras, GTP
Followed by: step 12, step 11

(11) Activation
MEKK1 → MEKK1_act
Location: cytosol
Regulated by: Ras:GTP {form 1} [plasma membrane (extrinsic to internal side of plasma membrane)]
Where:
  MEKK1: any of MAP3K1
  MEKK1_act: any of MAP3K1

(12) Activation
RAF1 → RAF1_act
Location: cytosol
Regulated by: Ras:GTP {form 1} [plasma membrane (extrinsic to internal side of plasma membrane)]
Where:
  RAF1: any of RAF1
  RAF1_act: any of RAF1

Participating genes (sub-pathways included) (23): ELK1, GRB2, HRAS, JUN, KRAS, MAP2K1, MAP2K2, MAP2K4, MAP3K1, MAPK1, MAPK3, MAPK8, NRAS, PDGFA, PDGFB, PDGFRA, PDGFRB, RAF1, SHC1, SHC2, SHC3, SOS1, SOS2
Drosophila melanogaster genes: Dsor1, Ras85D, Sos, drk, rl
Mus musculus genes: Grb2
Caenorhabditis elegans genes: let-60, mek-2, mpk-1, sem-5, sos-1
Xenopus laevis genes: grb2.L